Pathway: glycolysis
Organism: Serratia odorifera

Class: Carbohydrate degradation

Sub-pathway: pyruvate from D-glyceraldehyde 3-phosphate
Step 1 of 5: Glyceraldehyde-3-phosphate dehydrogenase, gene gap, UniProt P24753, EC 1.2.1.12
  D-glyceraldehyde 3-phosphate + phosphate + NAD(+) = (2R)-3-phospho-glyceroyl phosphate + NADH + H(+) [RHEA:10300]
  Location: Cytoplasm
  Function: Catalyzes the oxidative phosphorylation of glyceraldehyde 3-phosphate (G3P) to 1,3-bisphosphoglycerate (BPG) using the cofactor NAD. The first reaction step involves the formation of a hemiacetal intermediate between G3P and a cysteine residue, and this hemiacetal intermediate is then oxidized to a thioester, with concomitant reduction of NAD to NADH. The reduced NADH is then exchanged with the second NAD, and the thioester is attacked by a nucleophilic inorganic phosphate to produce BPG.
  Evidence for the pathway: curator inference
